# (Gal)2 (GalNAc)1 (GlcNAc)1 (LFuc)1 (Neu5Ac)1
KEGG glycan G02985

Properties
- Mass: 1186.1
- Composition: (Gal)2 (GalNAc)1 (GlcNAc)1 (LFuc)1 (Neu5Ac)1

Cross-references
- CCSD
- GlyTouCan: G97644GG
- JCGGDB: JCGG-STR009875
